One subsystem of Irani2015 - Genome-scale metabolic model of P.pastoris N-glycosylation (BioModels BIOMD0000001096), a genome-scale metabolic model of Komagataella pastoris: 4 reactions.

- 39.3881 ATP_C10H16N5O13P3 + 39.3881 H2O_H2O + 0.5591 L-Alanine_C3H7NO2 + 0.4731 L-Glutamate_C5H9NO4 + 0.387 L-Aspartate_C4H7NO4 + 0.43 L-Arginine_C6H14N4O2 + 0.215 L-Asparagine_C4H8N2O3 + 0.55901 L-Glutamine_C5H10N2O3 + 0.5161 L-Proline_C5H9NO2 + 0.387 L-Lysine_C6H14N2O2 + 0.6021 Glycine_C2H5NO2 + 0.6451 L-Valine_C5H11NO2 + 0.7741 L-Leucine_C6H13NO2 + 0.215 L-Isoleucine_C6H13NO2 + 0.387 L-Phenylalanine_C9H11NO2 + 0.387 L-Tyrosine_C9H11NO3 + 1.3761 L-Serine_C3H7NO3 + 0.086 L-Tryptophan_C11H12N2O2 + 0.7311 L-Threonine_C4H9NO3 + 0.215 L-Cysteine_C3H7NO2S + 0.043 L-Methionine_C5H11NO2S + 0.172 L-Histidine_C6H9N3O2 → 39.3881 ADP_C10H15N5O10P2 + 39.3881 Orthophosphate_H3O4P + FABaa in the cytosol. FAB, polymerization of amino acids, no gene assigned.
- 0.997 FABaa + 0.0029 FABrna + 2.8e-05 FABdna → FAB in the cytosol. FAB biosynthesis, no gene assigned.
- 10.447 ATP_C10H16N5O13P3 + 10.447 H2O_H2O + 0.569 dGMP_C10H14N5O7P + 1.182 dAMP_C10H14N5O6P + 0.584 dCMP_C9H14N3O7P + 0.737 dTMP_C10H15N2O8P → 10.447 ADP_C10H15N5O10P2 + 10.447 Orthophosphate_H3O4P + FABdna in the cytosol. FAB, polymerization of deoxynucleotides, no gene assigned.
- 7.374 ATP_C10H16N5O13P3 + 7.374 H2O_H2O + 0.737 AMP_C10H14N5O7P + 0.584 GMP_C10H14N5O8P + 1.182 UMP_C9H13N2O9P + 0.569 CMP_C9H14N3O8P → 7.374 ADP_C10H15N5O10P2 + 7.374 Orthophosphate_H3O4P + FABrna in the cytosol. FAB, polymerization of nucleotides, no gene assigned.

Subsystem: Biosynthesis of FAB